Curated chemical-gene interactions, Comparative Toxicogenomics Database (part 6 of 10)
Organism: Homo sapiens

- [the compound co-treated with Deoxycholic Acid co-treated with Chenodeoxycholic Acid co-treated with Glycodeoxycholic Acid co-treated with Glycocholic Acid co-treated with 6-hydroxy-5-((p- sulfophenyl)azo)-2-naphthalenesulfonic acid disodium salt] results in decreased expression of IFI16 mRNA (PMID 33819548)
- [the compound co-treated with Deoxycholic Acid co-treated with Chenodeoxycholic Acid co-treated with Glycodeoxycholic Acid co-treated with Glycocholic Acid co-treated with Atazanavir Sulfate] results in increased expression of IFI16 mRNA (PMID 33819548)
- [the compound co-treated with Deoxycholic Acid co-treated with Chenodeoxycholic Acid co-treated with Glycodeoxycholic Acid co-treated with Glycocholic Acid co-treated with Cyclosporine] results in increased expression of IFI16 mRNA (PMID 33819548)
- [the compound co-treated with Deoxycholic Acid co-treated with Chenodeoxycholic Acid co-treated with Glycodeoxycholic Acid co-treated with Glycocholic Acid co-treated with nefazodone] results in increased expression of IFI16 mRNA (PMID 33819548)
- [the compound co-treated with Deoxycholic Acid co-treated with Chenodeoxycholic Acid co-treated with Glycodeoxycholic Acid co-treated with Glycocholic Acid co-treated with Tartrazine] results in increased expression of IFI16 mRNA (PMID 33819548)
- [the compound co-treated with Deoxycholic Acid co-treated with Chenodeoxycholic Acid co-treated with Glycodeoxycholic Acid co-treated with Glycocholic Acid co-treated with Acetaminophen] results in decreased expression of IFI27 mRNA (PMID 33819548)
- [the compound co-treated with Deoxycholic Acid co-treated with Chenodeoxycholic Acid co-treated with Glycodeoxycholic Acid co-treated with Glycocholic Acid co-treated with Atazanavir Sulfate] results in increased expression of IFI27 mRNA (PMID 33819548)
- [the compound co-treated with Deoxycholic Acid co-treated with Chenodeoxycholic Acid co-treated with Glycodeoxycholic Acid co-treated with Glycocholic Acid co-treated with Cyclosporine] results in increased expression of IFI27 mRNA (PMID 33819548)
- [the compound co-treated with Deoxycholic Acid co-treated with Chenodeoxycholic Acid co-treated with Glycodeoxycholic Acid co-treated with Glycocholic Acid co-treated with nefazodone] results in increased expression of IFI27 mRNA (PMID 33819548)
- [the compound co-treated with Deoxycholic Acid co-treated with Chenodeoxycholic Acid co-treated with Glycodeoxycholic Acid co-treated with Glycocholic Acid co-treated with Tartrazine] results in increased expression of IFI27 mRNA (PMID 33819548)
- [the compound co-treated with Deoxycholic Acid co-treated with Chenodeoxycholic Acid co-treated with Glycodeoxycholic Acid co-treated with Glycocholic Acid] results in increased expression of IFI27 mRNA (PMID 33819548)
- [Triclosan co-treated with the compound co-treated with Deoxycholic Acid co-treated with Chenodeoxycholic Acid co-treated with Glycodeoxycholic Acid co-treated with Glycocholic Acid] results in increased expression of IFI27 mRNA (PMID 34589561)
- [Triclosan co-treated with the compound co-treated with Deoxycholic Acid co-treated with Chenodeoxycholic Acid co-treated with Glycodeoxycholic Acid co-treated with Glycocholic Acid] results in increased expression of IFI44 mRNA (PMID 34589561)
- [Triclosan co-treated with the compound co-treated with Deoxycholic Acid co-treated with Chenodeoxycholic Acid co-treated with Glycodeoxycholic Acid co-treated with Glycocholic Acid] results in increased expression of IFI44L mRNA (PMID 34589561)
- [Triclosan co-treated with the compound co-treated with Deoxycholic Acid co-treated with Chenodeoxycholic Acid co-treated with Glycodeoxycholic Acid co-treated with Glycocholic Acid] results in increased expression of IFI6 mRNA (PMID 34589561)
- [Triclosan co-treated with the compound co-treated with Deoxycholic Acid co-treated with Chenodeoxycholic Acid co-treated with Glycodeoxycholic Acid co-treated with Glycocholic Acid] results in increased expression of IFIT1 mRNA (PMID 34589561)
- [Triclosan co-treated with the compound co-treated with Deoxycholic Acid co-treated with Chenodeoxycholic Acid co-treated with Glycodeoxycholic Acid co-treated with Glycocholic Acid] results in increased expression of IFIT3 mRNA (PMID 34589561)
- [Triclosan co-treated with the compound co-treated with Deoxycholic Acid co-treated with Chenodeoxycholic Acid co-treated with Glycodeoxycholic Acid co-treated with Glycocholic Acid] results in increased expression of IFITM1 mRNA (PMID 34589561)
- [Acetaminophen co-treated with the compound co-treated with Deoxycholic Acid co-treated with Chenodeoxycholic Acid co-treated with Glycodeoxycholic Acid co-treated with Glycocholic Acid] results in increased expression of IFRD1 mRNA (PMID 34589561)
- [the compound co-treated with Deoxycholic Acid co-treated with Chenodeoxycholic Acid co-treated with Glycodeoxycholic Acid co-treated with Glycocholic Acid] results in increased expression of IGF1 mRNA (PMID 34589561)
- [the compound co-treated with Deoxycholic Acid co-treated with Chenodeoxycholic Acid co-treated with Glycodeoxycholic Acid co-treated with Glycocholic Acid co-treated with 6-hydroxy-5-((p- sulfophenyl)azo)-2-naphthalenesulfonic acid disodium salt] results in increased expression of IGFBP1 mRNA (PMID 33819548)
- [the compound co-treated with Deoxycholic Acid co-treated with Chenodeoxycholic Acid co-treated with Glycodeoxycholic Acid co-treated with Glycocholic Acid co-treated with Acetaminophen] results in decreased expression of IGFBP1 mRNA (PMID 33819548)
- [the compound co-treated with Deoxycholic Acid co-treated with Chenodeoxycholic Acid co-treated with Glycodeoxycholic Acid co-treated with Glycocholic Acid co-treated with Atazanavir Sulfate] results in increased expression of IGFBP1 mRNA (PMID 33819548)
- [the compound co-treated with Deoxycholic Acid co-treated with Chenodeoxycholic Acid co-treated with Glycodeoxycholic Acid co-treated with Glycocholic Acid co-treated with Cyclosporine] results in increased expression of IGFBP1 mRNA (PMID 33819548)
- [the compound co-treated with Deoxycholic Acid co-treated with Chenodeoxycholic Acid co-treated with Glycodeoxycholic Acid co-treated with Glycocholic Acid co-treated with nefazodone] results in increased expression of IGFBP1 mRNA (PMID 33819548)
- [the compound co-treated with Deoxycholic Acid co-treated with Chenodeoxycholic Acid co-treated with Glycodeoxycholic Acid co-treated with Glycocholic Acid] results in decreased expression of IGFBP1 mRNA (PMID 33819548)
- [Acetaminophen co-treated with the compound co-treated with Deoxycholic Acid co-treated with Chenodeoxycholic Acid co-treated with Glycodeoxycholic Acid co-treated with Glycocholic Acid] results in increased expression of IGFBP3 mRNA (PMID 34589561)
- [the compound co-treated with Deoxycholic Acid co-treated with Chenodeoxycholic Acid co-treated with Glycodeoxycholic Acid co-treated with Glycocholic Acid co-treated with 6-hydroxy-5-((p- sulfophenyl)azo)-2-naphthalenesulfonic acid disodium salt] results in increased expression of IL1R1 mRNA (PMID 33819548)
- [the compound co-treated with Deoxycholic Acid co-treated with Chenodeoxycholic Acid co-treated with Glycodeoxycholic Acid co-treated with Glycocholic Acid co-treated with Acetaminophen] results in increased expression of IL1R1 mRNA (PMID 33819548)
- [the compound co-treated with Deoxycholic Acid co-treated with Chenodeoxycholic Acid co-treated with Glycodeoxycholic Acid co-treated with Glycocholic Acid co-treated with Tartrazine] results in increased expression of IL1R1 mRNA (PMID 33819548)
- [the compound co-treated with Deoxycholic Acid co-treated with Chenodeoxycholic Acid co-treated with Glycodeoxycholic Acid co-treated with Glycocholic Acid co-treated with Triclosan] results in increased expression of IL1R1 mRNA (PMID 33819548)
- [Tartrazine co-treated with the compound co-treated with Deoxycholic Acid co-treated with Chenodeoxycholic Acid co-treated with Glycodeoxycholic Acid co-treated with Glycocholic Acid] results in increased expression of IL1RL1 mRNA (PMID 34589561)
- [the compound co-treated with Deoxycholic Acid co-treated with Chenodeoxycholic Acid co-treated with Glycodeoxycholic Acid co-treated with Glycocholic Acid co-treated with 6-hydroxy-5-((p- sulfophenyl)azo)-2-naphthalenesulfonic acid disodium salt] results in decreased expression of IL6 mRNA (PMID 33819548)
- [the compound co-treated with Deoxycholic Acid co-treated with Chenodeoxycholic Acid co-treated with Glycodeoxycholic Acid co-treated with Glycocholic Acid co-treated with Atazanavir Sulfate] results in decreased expression of IL6 mRNA (PMID 33819548)
- [the compound co-treated with Deoxycholic Acid co-treated with Chenodeoxycholic Acid co-treated with Glycodeoxycholic Acid co-treated with Glycocholic Acid co-treated with Cyclosporine] results in increased expression of IL6 mRNA (PMID 33819548)
- [the compound co-treated with Deoxycholic Acid co-treated with Chenodeoxycholic Acid co-treated with Glycodeoxycholic Acid co-treated with Glycocholic Acid] results in decreased expression of IL6 mRNA (PMID 33819548)
- [Tartrazine co-treated with the compound co-treated with Deoxycholic Acid co-treated with Chenodeoxycholic Acid co-treated with Glycodeoxycholic Acid co-treated with Glycocholic Acid] results in increased expression of IL6 mRNA (PMID 34589561)
- [the compound co-treated with Deoxycholic Acid co-treated with Chenodeoxycholic Acid co-treated with Glycodeoxycholic Acid co-treated with Glycocholic Acid] results in decreased expression of INHBA mRNA (PMID 34589561)
- [6-hydroxy-5-((p- sulfophenyl)azo)-2-naphthalenesulfonic acid disodium salt co-treated with the compound co-treated with Deoxycholic Acid co-treated with Chenodeoxycholic Acid co-treated with Glycodeoxycholic Acid co-treated with Glycocholic Acid] results in increased expression of INSC mRNA (PMID 34589561)
- [Triclosan co-treated with the compound co-treated with Deoxycholic Acid co-treated with Chenodeoxycholic Acid co-treated with Glycodeoxycholic Acid co-treated with Glycocholic Acid] results in increased expression of ISG15 mRNA (PMID 34589561)
- [the compound co-treated with Deoxycholic Acid co-treated with Chenodeoxycholic Acid co-treated with Glycodeoxycholic Acid co-treated with Glycocholic Acid] results in increased expression of ITIH3 mRNA (PMID 34589561)
- [Triclosan co-treated with the compound co-treated with Deoxycholic Acid co-treated with Chenodeoxycholic Acid co-treated with Glycodeoxycholic Acid co-treated with Glycocholic Acid] results in increased expression of ITIH3 mRNA (PMID 34589561)
- [Atazanavir Sulfate co-treated with the compound co-treated with Deoxycholic Acid co-treated with Chenodeoxycholic Acid co-treated with Glycodeoxycholic Acid co-treated with Glycocholic Acid] results in increased expression of JUN mRNA (PMID 32152650)
- [Cyclosporine co-treated with the compound co-treated with Deoxycholic Acid co-treated with Chenodeoxycholic Acid co-treated with Glycodeoxycholic Acid co-treated with Glycocholic Acid] results in increased expression of JUN mRNA (PMID 32152650)
- [the compound co-treated with Deoxycholic Acid co-treated with Chenodeoxycholic Acid co-treated with Glycodeoxycholic Acid co-treated with Glycocholic Acid co-treated with 6-hydroxy-5-((p- sulfophenyl)azo)-2-naphthalenesulfonic acid disodium salt] results in increased expression of JUN mRNA (PMID 33819548)
- [the compound co-treated with Deoxycholic Acid co-treated with Chenodeoxycholic Acid co-treated with Glycodeoxycholic Acid co-treated with Glycocholic Acid co-treated with Acetaminophen] results in increased expression of JUN mRNA (PMID 33819548)
- [the compound co-treated with Deoxycholic Acid co-treated with Chenodeoxycholic Acid co-treated with Glycodeoxycholic Acid co-treated with Glycocholic Acid co-treated with Tartrazine] results in decreased expression of JUN mRNA (PMID 33819548)
- [the compound co-treated with Deoxycholic Acid co-treated with Chenodeoxycholic Acid co-treated with Glycodeoxycholic Acid co-treated with Glycocholic Acid co-treated with Tartrazine] results in increased expression of JUN mRNA (PMID 33819548)
- [the compound co-treated with Deoxycholic Acid co-treated with Chenodeoxycholic Acid co-treated with Glycodeoxycholic Acid co-treated with Glycocholic Acid co-treated with Triclosan] results in increased expression of JUN mRNA (PMID 33819548)
- [the compound co-treated with Deoxycholic Acid co-treated with Chenodeoxycholic Acid co-treated with Glycodeoxycholic Acid co-treated with Glycocholic Acid] results in increased expression of JUN mRNA (PMID 32152650)
- [nefazodone co-treated with the compound co-treated with Deoxycholic Acid co-treated with Chenodeoxycholic Acid co-treated with Glycodeoxycholic Acid co-treated with Glycocholic Acid] results in increased expression of JUN mRNA (PMID 32152650)
- [Atazanavir Sulfate co-treated with the compound co-treated with Deoxycholic Acid co-treated with Chenodeoxycholic Acid co-treated with Glycodeoxycholic Acid co-treated with Glycocholic Acid] results in increased expression of JUND mRNA (PMID 32152650)
- [Cyclosporine co-treated with the compound co-treated with Deoxycholic Acid co-treated with Chenodeoxycholic Acid co-treated with Glycodeoxycholic Acid co-treated with Glycocholic Acid] results in increased expression of JUND mRNA (PMID 32152650)
- [nefazodone co-treated with the compound co-treated with Deoxycholic Acid co-treated with Chenodeoxycholic Acid co-treated with Glycodeoxycholic Acid co-treated with Glycocholic Acid] results in increased expression of JUND mRNA (PMID 32152650)
- [Acetaminophen co-treated with the compound co-treated with Deoxycholic Acid co-treated with Chenodeoxycholic Acid co-treated with Glycodeoxycholic Acid co-treated with Glycocholic Acid] results in decreased expression of KCNJ16 mRNA (PMID 34589561)
- [6-hydroxy-5-((p- sulfophenyl)azo)-2-naphthalenesulfonic acid disodium salt co-treated with the compound co-treated with Deoxycholic Acid co-treated with Chenodeoxycholic Acid co-treated with Glycodeoxycholic Acid co-treated with Glycocholic Acid] results in decreased expression of KIF14 mRNA (PMID 34589561)
- [6-hydroxy-5-((p- sulfophenyl)azo)-2-naphthalenesulfonic acid disodium salt co-treated with the compound co-treated with Deoxycholic Acid co-treated with Chenodeoxycholic Acid co-treated with Glycodeoxycholic Acid co-treated with Glycocholic Acid] results in decreased expression of KIF20A mRNA (PMID 34589561)
- [Acetaminophen co-treated with the compound co-treated with Deoxycholic Acid co-treated with Chenodeoxycholic Acid co-treated with Glycodeoxycholic Acid co-treated with Glycocholic Acid] results in increased expression of KITLG mRNA (PMID 34589561)
- [the compound co-treated with Deoxycholic Acid co-treated with Chenodeoxycholic Acid co-treated with Glycodeoxycholic Acid co-treated with Glycocholic Acid] results in decreased expression of KMO mRNA (PMID 34589561)
- [6-hydroxy-5-((p- sulfophenyl)azo)-2-naphthalenesulfonic acid disodium salt co-treated with the compound co-treated with Deoxycholic Acid co-treated with Chenodeoxycholic Acid co-treated with Glycodeoxycholic Acid co-treated with Glycocholic Acid] results in increased expression of KRT222 mRNA (PMID 34589561)
- [the compound co-treated with Deoxycholic Acid co-treated with Chenodeoxycholic Acid co-treated with Glycodeoxycholic Acid co-treated with Glycocholic Acid] results in increased expression of KRT222 mRNA (PMID 34589561)
- [the compound co-treated with Deoxycholic Acid co-treated with Chenodeoxycholic Acid co-treated with Glycodeoxycholic Acid co-treated with Glycocholic Acid co-treated with Acetaminophen] results in decreased expression of KYNU mRNA (PMID 33819548)
- [the compound co-treated with Deoxycholic Acid co-treated with Chenodeoxycholic Acid co-treated with Glycodeoxycholic Acid co-treated with Glycocholic Acid co-treated with Atazanavir Sulfate] results in increased expression of KYNU mRNA (PMID 33819548)
- [the compound co-treated with Deoxycholic Acid co-treated with Chenodeoxycholic Acid co-treated with Glycodeoxycholic Acid co-treated with Glycocholic Acid co-treated with Cyclosporine] results in increased expression of KYNU mRNA (PMID 33819548)
- [the compound co-treated with Deoxycholic Acid co-treated with Chenodeoxycholic Acid co-treated with Glycodeoxycholic Acid co-treated with Glycocholic Acid co-treated with nefazodone] results in increased expression of KYNU mRNA (PMID 33819548)
- [6-hydroxy-5-((p- sulfophenyl)azo)-2-naphthalenesulfonic acid disodium salt co-treated with the compound co-treated with Deoxycholic Acid co-treated with Chenodeoxycholic Acid co-treated with Glycodeoxycholic Acid co-treated with Glycocholic Acid] results in increased expression of LAMA1 mRNA (PMID 34589561)
- [Triclosan co-treated with the compound co-treated with Deoxycholic Acid co-treated with Chenodeoxycholic Acid co-treated with Glycodeoxycholic Acid co-treated with Glycocholic Acid] results in increased expression of LAMP3 mRNA (PMID 34589561)
- [6-hydroxy-5-((p- sulfophenyl)azo)-2-naphthalenesulfonic acid disodium salt co-treated with the compound co-treated with Deoxycholic Acid co-treated with Chenodeoxycholic Acid co-treated with Glycodeoxycholic Acid co-treated with Glycocholic Acid] results in decreased expression of LBP mRNA (PMID 34589561)
- [the compound co-treated with Deoxycholic Acid co-treated with Chenodeoxycholic Acid co-treated with Glycodeoxycholic Acid co-treated with Glycocholic Acid co-treated with 6-hydroxy-5-((p- sulfophenyl)azo)-2-naphthalenesulfonic acid disodium salt] results in decreased expression of LBP mRNA (PMID 33819548)
- [the compound co-treated with Deoxycholic Acid co-treated with Chenodeoxycholic Acid co-treated with Glycodeoxycholic Acid co-treated with Glycocholic Acid co-treated with Acetaminophen] results in decreased expression of LBP mRNA (PMID 33819548)
- [the compound co-treated with Deoxycholic Acid co-treated with Chenodeoxycholic Acid co-treated with Glycodeoxycholic Acid co-treated with Glycocholic Acid co-treated with Atazanavir Sulfate] results in decreased expression of LBP mRNA (PMID 33819548)
- [the compound co-treated with Deoxycholic Acid co-treated with Chenodeoxycholic Acid co-treated with Glycodeoxycholic Acid co-treated with Glycocholic Acid co-treated with Cyclosporine] results in decreased expression of LBP mRNA (PMID 33819548)
- [the compound co-treated with Deoxycholic Acid co-treated with Chenodeoxycholic Acid co-treated with Glycodeoxycholic Acid co-treated with Glycocholic Acid co-treated with nefazodone] results in decreased expression of LBP mRNA (PMID 33819548)
- [the compound co-treated with Deoxycholic Acid co-treated with Chenodeoxycholic Acid co-treated with Glycodeoxycholic Acid co-treated with Glycocholic Acid] results in decreased expression of LBP mRNA (PMID 33819548)
- [Acetaminophen co-treated with the compound co-treated with Deoxycholic Acid co-treated with Chenodeoxycholic Acid co-treated with Glycodeoxycholic Acid co-treated with Glycocholic Acid] results in increased expression of LCN2 mRNA (PMID 34589561)
- [Tartrazine co-treated with the compound co-treated with Deoxycholic Acid co-treated with Chenodeoxycholic Acid co-treated with Glycodeoxycholic Acid co-treated with Glycocholic Acid] results in increased expression of LCN2 mRNA (PMID 34589561)
- [the compound co-treated with Deoxycholic Acid co-treated with Chenodeoxycholic Acid co-treated with Glycodeoxycholic Acid co-treated with Glycocholic Acid co-treated with Acetaminophen] results in decreased expression of LDLR mRNA (PMID 33819548)
- [the compound co-treated with Deoxycholic Acid co-treated with Chenodeoxycholic Acid co-treated with Glycodeoxycholic Acid co-treated with Glycocholic Acid co-treated with Atazanavir Sulfate] results in increased expression of LDLR mRNA (PMID 33819548)
- [the compound co-treated with Deoxycholic Acid co-treated with Chenodeoxycholic Acid co-treated with Glycodeoxycholic Acid co-treated with Glycocholic Acid co-treated with Cyclosporine] results in increased expression of LDLR mRNA (PMID 33819548)
- [the compound co-treated with Deoxycholic Acid co-treated with Chenodeoxycholic Acid co-treated with Glycodeoxycholic Acid co-treated with Glycocholic Acid co-treated with nefazodone] results in increased expression of LDLR mRNA (PMID 33819548)
- [Tartrazine co-treated with the compound co-treated with Deoxycholic Acid co-treated with Chenodeoxycholic Acid co-treated with Glycodeoxycholic Acid co-treated with Glycocholic Acid] results in decreased expression of LEAP2 mRNA (PMID 34589561)
- [the compound co-treated with Deoxycholic Acid co-treated with Chenodeoxycholic Acid co-treated with Glycodeoxycholic Acid co-treated with Glycocholic Acid co-treated with Acetaminophen] results in decreased expression of LIPC mRNA (PMID 33819548)
- [the compound co-treated with Deoxycholic Acid co-treated with Chenodeoxycholic Acid co-treated with Glycodeoxycholic Acid co-treated with Glycocholic Acid co-treated with Atazanavir Sulfate] results in decreased expression of LIPC mRNA (PMID 33819548)
- [the compound co-treated with Deoxycholic Acid co-treated with Chenodeoxycholic Acid co-treated with Glycodeoxycholic Acid co-treated with Glycocholic Acid co-treated with Cyclosporine] results in decreased expression of LIPC mRNA (PMID 33819548)
- [the compound co-treated with Deoxycholic Acid co-treated with Chenodeoxycholic Acid co-treated with Glycodeoxycholic Acid co-treated with Glycocholic Acid co-treated with nefazodone] results in decreased expression of LIPC mRNA (PMID 33819548)
- [the compound co-treated with Deoxycholic Acid co-treated with Chenodeoxycholic Acid co-treated with Glycodeoxycholic Acid co-treated with Glycocholic Acid co-treated with Tartrazine] results in decreased expression of LIPC mRNA (PMID 33819548)
- [the compound co-treated with Deoxycholic Acid co-treated with Chenodeoxycholic Acid co-treated with Glycodeoxycholic Acid co-treated with Glycocholic Acid] results in decreased expression of LIPC mRNA (PMID 33819548)
- [Acetaminophen co-treated with the compound co-treated with Deoxycholic Acid co-treated with Chenodeoxycholic Acid co-treated with Glycodeoxycholic Acid co-treated with Glycocholic Acid] results in increased expression of LMO4 mRNA (PMID 34589561)
- [the compound co-treated with Deoxycholic Acid co-treated with Chenodeoxycholic Acid co-treated with Glycodeoxycholic Acid co-treated with Glycocholic Acid co-treated with Acetaminophen] results in decreased expression of LY96 mRNA (PMID 33819548)
- [the compound co-treated with Deoxycholic Acid co-treated with Chenodeoxycholic Acid co-treated with Glycodeoxycholic Acid co-treated with Glycocholic Acid co-treated with Atazanavir Sulfate] results in increased expression of LY96 mRNA (PMID 33819548)
- [the compound co-treated with Deoxycholic Acid co-treated with Chenodeoxycholic Acid co-treated with Glycodeoxycholic Acid co-treated with Glycocholic Acid co-treated with Cyclosporine] results in increased expression of LY96 mRNA (PMID 33819548)
- [the compound co-treated with Deoxycholic Acid co-treated with Chenodeoxycholic Acid co-treated with Glycodeoxycholic Acid co-treated with Glycocholic Acid co-treated with nefazodone] results in increased expression of LY96 mRNA (PMID 33819548)
- [the compound co-treated with Deoxycholic Acid co-treated with Chenodeoxycholic Acid co-treated with Glycodeoxycholic Acid co-treated with Glycocholic Acid co-treated with Tartrazine] results in increased expression of LY96 mRNA (PMID 33819548)
- [Cyclosporine co-treated with the compound co-treated with Deoxycholic Acid co-treated with Chenodeoxycholic Acid co-treated with Glycodeoxycholic Acid co-treated with Glycocholic Acid] results in decreased expression of MAF mRNA (PMID 32152650)
- [the compound co-treated with Deoxycholic Acid co-treated with Chenodeoxycholic Acid co-treated with Glycodeoxycholic Acid co-treated with Glycocholic Acid co-treated with 6-hydroxy-5-((p- sulfophenyl)azo)-2-naphthalenesulfonic acid disodium salt] results in decreased expression of MAF mRNA (PMID 33819548)
- [the compound co-treated with Deoxycholic Acid co-treated with Chenodeoxycholic Acid co-treated with Glycodeoxycholic Acid co-treated with Glycocholic Acid co-treated with Acetaminophen] results in increased expression of MAF mRNA (PMID 33819548)
- [the compound co-treated with Deoxycholic Acid co-treated with Chenodeoxycholic Acid co-treated with Glycodeoxycholic Acid co-treated with Glycocholic Acid co-treated with Tartrazine] results in decreased expression of MAF mRNA (PMID 33819548)
- [the compound co-treated with Deoxycholic Acid co-treated with Chenodeoxycholic Acid co-treated with Glycodeoxycholic Acid co-treated with Glycocholic Acid co-treated with Triclosan] results in decreased expression of MAF mRNA (PMID 33819548)
- [nefazodone co-treated with the compound co-treated with Deoxycholic Acid co-treated with Chenodeoxycholic Acid co-treated with Glycodeoxycholic Acid co-treated with Glycocholic Acid] results in decreased expression of MAF mRNA (PMID 32152650)
- [Atazanavir Sulfate co-treated with the compound co-treated with Deoxycholic Acid co-treated with Chenodeoxycholic Acid co-treated with Glycodeoxycholic Acid co-treated with Glycocholic Acid] results in increased expression of MAFF mRNA (PMID 32152650)
- [Cyclosporine co-treated with the compound co-treated with Deoxycholic Acid co-treated with Chenodeoxycholic Acid co-treated with Glycodeoxycholic Acid co-treated with Glycocholic Acid] results in increased expression of MAFF mRNA (PMID 32152650)
- [the compound co-treated with Deoxycholic Acid co-treated with Chenodeoxycholic Acid co-treated with Glycodeoxycholic Acid co-treated with Glycocholic Acid co-treated with 6-hydroxy-5-((p- sulfophenyl)azo)-2-naphthalenesulfonic acid disodium salt] results in decreased expression of MAFF mRNA (PMID 33819548)
- [the compound co-treated with Deoxycholic Acid co-treated with Chenodeoxycholic Acid co-treated with Glycodeoxycholic Acid co-treated with Glycocholic Acid co-treated with Acetaminophen] results in increased expression of MAFF mRNA (PMID 33819548)
- [the compound co-treated with Deoxycholic Acid co-treated with Chenodeoxycholic Acid co-treated with Glycodeoxycholic Acid co-treated with Glycocholic Acid co-treated with Tartrazine] results in increased expression of MAFF mRNA (PMID 33819548)
- [the compound co-treated with Deoxycholic Acid co-treated with Chenodeoxycholic Acid co-treated with Glycodeoxycholic Acid co-treated with Glycocholic Acid] results in decreased expression of MAFF mRNA (PMID 33819548)
- [nefazodone co-treated with the compound co-treated with Deoxycholic Acid co-treated with Chenodeoxycholic Acid co-treated with Glycodeoxycholic Acid co-treated with Glycocholic Acid] results in increased expression of MAFF mRNA (PMID 32152650)
- [Cyclosporine co-treated with the compound co-treated with Deoxycholic Acid co-treated with Chenodeoxycholic Acid co-treated with Glycodeoxycholic Acid co-treated with Glycocholic Acid] results in increased expression of MAFG mRNA (PMID 32152650)
- [nefazodone co-treated with the compound co-treated with Deoxycholic Acid co-treated with Chenodeoxycholic Acid co-treated with Glycodeoxycholic Acid co-treated with Glycocholic Acid] results in increased expression of MAFG mRNA (PMID 32152650)
- [Cyclosporine co-treated with the compound co-treated with Deoxycholic Acid co-treated with Chenodeoxycholic Acid co-treated with Glycodeoxycholic Acid co-treated with Glycocholic Acid] results in increased expression of MAFK mRNA (PMID 32152650)
- [nefazodone co-treated with the compound co-treated with Deoxycholic Acid co-treated with Chenodeoxycholic Acid co-treated with Glycodeoxycholic Acid co-treated with Glycocholic Acid] results in increased expression of MAFK mRNA (PMID 32152650)
- [Atazanavir Sulfate co-treated with the compound co-treated with Deoxycholic Acid co-treated with Chenodeoxycholic Acid co-treated with Glycodeoxycholic Acid co-treated with Glycocholic Acid] results in increased expression of MAP1LC3B mRNA (PMID 32152650)
- [Cyclosporine co-treated with the compound co-treated with Deoxycholic Acid co-treated with Chenodeoxycholic Acid co-treated with Glycodeoxycholic Acid co-treated with Glycocholic Acid] results in increased expression of MAP1LC3B mRNA (PMID 32152650)
- [nefazodone co-treated with the compound co-treated with Deoxycholic Acid co-treated with Chenodeoxycholic Acid co-treated with Glycodeoxycholic Acid co-treated with Glycocholic Acid] results in increased expression of MAP1LC3B mRNA (PMID 32152650)
- TFE3 protein inhibits the reaction [the compound results in decreased expression of MAP1LC3B mRNA] (PMID 32439580)
- [Cyclosporine co-treated with the compound co-treated with Deoxycholic Acid co-treated with Chenodeoxycholic Acid co-treated with Glycodeoxycholic Acid co-treated with Glycocholic Acid] results in increased expression of MAP2K1 mRNA (PMID 32152650)

Compound: Glycochenodeoxycholic Acid (MeSH D005999)
